MNXR185352: reaction in the MetaNetX namespace

Reaction: Nonadjacent-pyrimidine-dimer-in-DNA (MNXM1101079) + hn (MNXM162292) = 2 DNA-pyrimidines (MNXM744361)
Not balanced or not checked.

The same reaction in each source database:
- ModelSEED rxn43754: hn + Nonadjacent-pyrimidine-dimer-in-DNA = 2 DNA-pyrimidines
